MNXR119719: reaction in the MetaNetX namespace

Reaction: (3R)-3-methyl-L-arginine + cytosinine + ATP = demethylarginomycin + H(+) + ADP + phosphate
Mass and charge balanced.
Compounds:
- (3R)-3-methyl-L-arginine (MNXM14588; chebi:229593), C7H17N4O2, charge 1, SMILES C[C@H](CCNC(N)=[NH2+])[C@H]([NH3+])C(=O)[O-]
- cytosinine (MNXM147457; metacycM:CPD-17163), C10H12N4O4, charge 0, SMILES NC1=NC(=O)N([C@H]2C=C[C@H]([NH3+])[C@@H](C(=O)[O-])O2)C=C1
- ATP (MNXM3; chebi:30616), C10H12N5O13P3, charge -4, SMILES NC1=NC=NC2=C1N=CN2[C@@H]1O[C@H](COP(=O)([O-])OP(=O)([O-])OP(=O)([O-])[O-])[C@@H](O)[C@H]1O
- demethylarginomycin (MNXM148206; metacycM:CPD-17166), C17H27N8O5, charge 1, SMILES CC(CCNC(N)=[NH2+])[C@H]([NH3+])C(=O)N[C@H]1C=C[C@H](N2C=CC(N)=NC2=O)O[C@@H]1C(=O)[O-]
- H(+) (MNXM1; mnx:PROTON), H, charge 1, SMILES [H+]
- ADP (MNXM40333; chebi:456216), C10H12N5O10P2, charge -3, SMILES NC1=NC=NC2=C1N=CN2[C@@H]1O[C@H](COP(=O)([O-])OP(=O)([O-])[O-])[C@@H](O)[C@H]1O
- phosphate (MNXM9; chebi:43474), HO4P, charge -2, SMILES [H]OP(=O)([O-])[O-]
EC numbers: 6.3.2

The same reaction in each source database:
- MetaCyc RXN-15931: 3-methylarginine + cytosinine + ATP => demethylarginomycin + ADP + phosphate + H+
- ModelSEED rxn40926: ATP + 3-methylarginine + cytosinine = ADP + Phosphate + H+ + demethylarginomycin
